A lipid-related gene of Drosophila melanogaster (LIPID MAPS Proteome Database).

GO function: N-acylneuraminate cytidylyltransferase activity (IDA)
GO process: lipopolysaccharide biosynthetic process (IEA); response to heat (IMP); synaptic transmission (IMP)
GO component: trans-Golgi network (IDA)
Domains: Acylneuraminate cytidylyltransferase; Nucleotide-diphospho-sugar transferases

The entry described above is Csas, CMP-sialic acid synthase (Drosophila melanogaster).